F8 (coagulation factor VIII, procoagulant component)
Signalling relations curated in SPIKE. Organism: Homo sapiens.

- Member of: factor VIIIa:factor IXa (complex)
- Interacts with: PHYH (IP) [PMID 16189514]; PROS1 (IP) [PMID 16189514]; PROC (IP) [PMID 16189514]; EIF1B (Y2H) [PMID 17145710]; CALR (IP) [PMID 16189514]; CANX (IP) [PMID 16189514]